Pathway figure: Deciphering UV-induced DNA Damage Responses to Prevent and Treat Skin Cancer
Paper: Deciphering UV-induced DNA Damage Responses to Prevent and Treat Skin Cancer. Jihoon W. Lee, et al. Photochem Photobiol. ;96(3):478-499. PMC7651136, F8

Caption: Targeting the ATR pathway to prevent cancer development. (A) ATR inhibition prevents UV-induced skin cancer development. After UV exposure, ATR induces cell cycle arrest that allows time for DNA repair, resulting in limited apoptosis. However, when DNA replication is ongoing before completion of DNA repair, mutations may be incorporated via DNA damage tolerance mechanisms (‘mutagenic survival’), leading to skin cancer development. In contrast, inhibition of the ATR pathway that is essential for surviving UV damage leads to augmented apoptosis. This contributes to elimination of DNA-damaged cells that are at increased risk of malignant transformation, thereby inhibiting skin cancer development. (B) ATR inhibition sensitizes p53-defective cells to DNA-damaging agents. Normal cells have two major pathways that respond to DNA damage: the ATM-CHK2-p53 and ATR-CHK1 pathways, which induce cell cycle arrest and DNA repair. However, precancerous cells are often defective in p53 and thus rely on the ATR-CHK1 pathway to survive DNA damage. When p53-defective precancerous cells are treated with an ATR inhibitor in the presence of a DNA-damaging agent (e.g., UV or chemotherapeutic drug), these cells will have no intact DNA damage response pathway to survive the DNA damage (synthetic lethality of defective p53 and ATR inhibition). As a result, precancerous cells will undergo apoptosis, and cancer development will be suppressed. This synthetic lethality provides the molecular basis for the use of ATR inhibitors to prevent cancer development from p53-defective cells.
